Relations of Homo sapiens LSM2 in Comparative Toxicogenomics Database, through Pathway Commons
This database curates links between chemicals and genes. Its gene-to-gene pairs are inferred by rule, often only because both genes are linked to the same chemical, so the cited papers may not show a direct effect.

LSM2 has its expression controlled by FGF2 [PMID 37664457].
LSM2 has its state changed by OGA.
LSM2 is affected by 17beta-estradiol [PMID 23019147]; 2,2',4,4'-Tetrabromodiphenyl ether [PMID 31675489]; 2,4,6-tribromophenol [PMID 31675489]; 2,4-dibromophenyl 2,4,6-tribromophenyl ether [PMID 31675489]; 2-methylcholine [PMID 21179406]; 3,3',5,5'-tetrabromobisphenol A [PMID 31675489]; Arsenic [PMID 25304211]; Bisphenol B [PMID 34186270]; Enterolactone [PMID 19167446]; Yessotoxin [PMID 30679557]; acrylamide [PMID 32763439]; all-trans-retinoic acid [PMID 21934132, 33167477]; benzo[a]pyrene diol epoxide I [PMID 20382639]; bisphenol A [PMID 31601247, 31675489, 37567409]; cisplatin [PMID 27392435]; copper(II) sulfate [PMID 19549813]; coumestrol [PMID 19167446]; decabromodiphenyl ether [PMID 31675489]; deguelin [PMID 33512557]; doxorubicin [PMID 29803840]; enzyme inhibitor [PMID 23301498]; fulvestrant [PMID 31601247]; hydrogen peroxide [PMID 34581912]; ivermectin [PMID 32959892]; methyl methanesulfonate [PMID 23649840].
LSM2 is affected by pyrimidifen [PMID 33512557]; ribonucleotide; rotenone [PMID 33512557]; sodium arsenite [PMID 34032870]; temozolomide [PMID 31758290]; torkinib [PMID 30679557].